Pathway figure: Topoisomerase II stability and activity by ubiquitination and SUMOylation:Clinical implications for cancer chemotherapy
Paper: Regulation of Topoisomerase II stability and activity by ubiquitination and SUMOylation:Clinical implications for cancer chemotherapy. Ying Ma, et al. Mol Biol Rep. ;48(9):6589-6601. PMC8589089, F1

Caption: The ubiquitin-proteasome system and SUMOylation pathway. A) The biochemical process of the ubiquitin-proteasome system. a) In an ATP-dependent manner, ubiquitin (Ub) is activated by E1 and covalently linked to the cysteines of E1 by a thioester bond; activated Ub is then transferred to an E2 conjugating enzyme to form a covalent complex through the same thioester bond; E3 ubiquitin ligase facilitates the transfer of the Ub to the lysine residues of the substrate or previously conjugated Ub. b) The ubiquitination of substrate proteins can be reversed by deubiquitination enzymes. B) The dynamic catalytic cycle of the SUMOylation pathway. In an ATP dependent manner, the heterodimeric E1 activating enzyme (SAE1 and SAE2) catalyzes the formation of thioester bond between glycine residue of SUMO and the cysteine residues of SAE2. The activated SUMO is then transferred to the E2 conjugating enzyme Ubc9. Finally, a SUMO E3 ligase catalyzes SUMO conjugation to the lysine residue of specific substrates. SUMOylation is also a reversible process where the modified proteins can be deSUMOylated by sentrin/SUMO-specific proteases (SENPs)
